MNXR194713: reaction in the MetaNetX namespace

Reaction: (9Z)-octadecenoate + H(+) + 1-(1Z-hexadecenyl)-sn-glycero-3-phosphocholine = 1-O-(1Z-hexadecenyl)-2-(9Z-octadecenoyl)-sn-glycero-3-phosphocholine + H2O
Mass and charge balanced.
Compounds:
- (9Z)-octadecenoate (MNXM1364393; chebi:30823), C18H33O2, charge -1, SMILES CCCCCCCC/C=C\CCCCCCCC(=O)[O-]
- H(+) (MNXM1; mnx:PROTON), H, charge 1, SMILES [H+]
- 1-(1Z-hexadecenyl)-sn-glycero-3-phosphocholine (MNXM60771; chebi:73850), C24H50NO6P, charge 0, SMILES CCCCCCCCCCCCCC/C=C\OC[C@@H](O)COP(=O)([O-])OCC[N+](C)(C)C
- 1-O-(1Z-hexadecenyl)-2-(9Z-octadecenoyl)-sn-glycero-3-phosphocholine (MNXM71000; chebi:86232), C42H82NO7P, charge 0, SMILES CCCCCCCC/C=C\CCCCCCCC(=O)O[C@H](CO/C=C\CCCCCCCCCCCCCC)COP(=O)([O-])OCC[N+](C)(C)C
- H2O (WATER; mnx:WATER), H2O, charge 0, SMILES [H]O[H]

The same reaction in each source database:
- Rhea 67156: 1-O-(1Z-hexadecenyl)-2-(9Z-octadecenoyl)-sn-glycero-3-phosphocholine + H2O = 1-(1Z-hexadecenyl)-sn-glycero-3-phosphocholine + (9Z)-octadecenoate + H(+)
